A pathway in Bos taurus.

How the pathway is wired (the order is not curated; it follows the arrows of the diagram):
1. PLCG1 {P} -> IP3 (dashed line)
2. IP3 -> Calmodulin (dashed line)
3. vesicle is linked to Ligand
4. CD4 -> LHB {P} (TCR stimlation induces the association of LCK and CD4 in CemT4 cells.)
5. LHB {P} -> CD247
6. LHB {P} -> ZAP70 {P} (TCR stimulation leads to phosphorylation of ZAP70 by LCK on Tyr474 which efficiently interacts with Shc in activated Jurkat cells.)
7. LHB {P} -> PTK2B
8. LHB {P} -> ITK {P} + SH2B3 + LCP2 {P}
9. CD247 -> ZAP70 {P} (TCR stimulation leads to tyrosine phosphorylation of CD3E and its binding to the SH2 domains of ZAP-70 in Jurkat T cells.)
10. ZAP70 {P} -> ZAP70 {P}
11. ZAP70 {P} -> GRB2 {P} + CBL + CBLB
12. ZAP70 {P} -> LAT {P}
13. ZAP70 {P} -> CRK (TCR stimulation induces Lck dependent phosphorylation of Tyr 315 residue on ZAP-70 leading to its association with CrkII in Jurkat T cells.)
14. ZAP70 {P} -> LCP2 {P}
15. GRB2 {P} -> SOS1 (Upon TCR activation GRB2 associate with SOS1 in Jurkat T cells and thymocytes)
16. SOS1 -> HRAS {GTP} (dashed line)
17. HRAS {GTP} -> RAF1 {P} (dashed line)
18. RAF1 {P} -> MAP2K1 {P} + MAPK8 {P} (dashed line)
19. LAT {P} -> PIK3R1
20. LAT {P} -> GRB2 {P} + GAB2 {P} (Upon TCR activation, LAT associates with GRB2 in human Jurkat T cells.)
21. LAT {P} -> GRAP2 + PLCG1 {P} (Upon TCR activation, LAT associates with GRAP2 in Jurkat T cells.)
22. GRAP2 -> MAP4K1
23. MAP4K1 -> DBNL
24. MAP4K1 -> CARD11
25. MAP4K1 -> IKBKB {P} (HPK1 interacts with IKKط®آ² in T cells and mediates phosphorylation of IKKط®آ² and activation of NF-ط®ط›B upon TCR stimulation)
26. IKBKB {P} -> BIKBA (NFKBIA) {P} (Stimulation of TCR induces the phosphorylation of NFKBIA by IKBKB)
27. BIKBA (NFKBIA) {P} -> NFKB1 (dashed line)
28. CRK -> MAP4K1
29. LCP2 {P} -> NCK1 + FYB (FYB1) + VAV1 {P} + VAV3 {P} + PLCG1 {P} + GRAP2
30. NCK1 -> PAK1 (TCR induces association of Pak1 with Nck leading to activation of Pak1 independent of Ras activation or calcium flux in Jurkat T cells.)
31. ITK {P} -> LCP2 {P} (Upon TCR activation LCP2 and ITK associate in human Jurkat T cells)
32. ITK {P} -> PLCG1 {P}
33. PLCG1 {P} -> DAG (dashed line)
34. DAG -> PRKCD {P} (dashed line)
35. DAG -> PRKCQ {P} (dashed line)
36. PRKCQ {P} -> CARD11 (dashed line)
37. CD8A -> LHB {P}
38. ICOS -> PIK3R1 (Upon TCR activation ICOS associates with PIK3R1 and PIK3R2 in human Jurkat T cells.)
39. CD28 -> PIK3R1 (Upon TCR activation CD28 associates with PIK3R1 and with PIK3R2 in human Jurkat T cells.)
40. CD3E -> ZAP70 {P}
41. FYN {P} -> ITPR1
42. FYN {P} -> CD247 {P} (TCR stimulation leads to phosphorylation of TCR-zeta by FYN in Sf21 cells.)
43. FYN {P} -> SKAP1 (SKAP55 interacts with Fyn kinase in response to TCR activation in Jurkat cells and that Fyn kinase activity is required for this interaction.)
44. FYN {P} -> PTK2B
45. FYN {P} -> FYB (FYB1)
46. CD247 {P} -> SHC1 {P}
47. SHC1 {P} -> GRB2 {P}
48. PIK3R2 -> PDPK1 (dashed line)
49. PDPK1 -> AKT1 (dashed line)
50. AKT1 -> PRKCQ {P}
51. AKT1 -> MAP3K8 (dashed line)
52. MAP3K8 -> MAP3K14 (TCR activation induces the association of Cot/TPL2 with NIK in human Jurkat T cells.)
53. MAP3K14 -> CHUK {P} (dashed line)
54. CHUK {P} -> BIKBA (NFKBIA) {P}
55. CBLB -> CRKL
56. CBL -> GRB2 {P}
57. GAB2 {P} -> PTPN11 (TCR stimulation leads to phosphorylation of Gab2 by ZAP-70 and its association with SHP2 in Jurkat T cells.)
58. WAS -> CDC42 + PSTPIP1
59. WAS -> Actin (dashed line)
60. Calcineurin -> NFATC2 (dashed line)
61. RIPK2 -> BCL10 {P, Ub} (Upon TCR activation RIPK2 associate with BCL10 in Jurkat T cells.)
62. MALT1 -> TRAF6 (TCR stimulation induces the oligomerization of MALT1 Oligomerized MALT1 associates with TRAF6 in human Jurkat T cells.; The interaction enhances oligomerization and subsequent ubiquitination of TRAF6 and NEMO, thereby resulting in the activation of TAK1 and IKK.)
63. TRAF6 -> MAP3K7 (dashed line)
64. TRAF6 -> IKBKG (dashed line)
65. MAP3K7 -> IKBKG (dashed line)
66. NFATC1 -> NFATC2 (dashed line)
67. MAP2K2 {P} -> MAPK1 {P} (dashed line)
68. MAPK14 {P} -> CREB1 {P} (dashed line)
69. MAPK14 {P} -> MAPK14 {P} (dashed line)
70. CREB1 {P} -> CREB1 {P} (dashed line)
71. MAPK14 {P} -> ATF2 (Upon TCR activation p38 alpha monophosphorylated at threonine 180 phosphorylates ATF2 at thronine 71.)
72. MAPK9 {P} -> MAPK8 {P} (dashed line)
73. MAPK3 {P} -> MAPK1 {P} (dashed line)
74. REL {P} -> NFKB1 (dashed line)
75. MAPK9 {P} -> JUN (Stimulation of TCR induces the phosphorylation of JUN by ERK)
76. JUN drives transcription or translation of TNFRSF9 RNA (TCR activation leads to the upregulation of IL9, TNFRF9, CCR5 and IRF4.)
77. NFATC1 drives transcription or translation of OPRM1 RNA (TCR activation induces the NFAT mediated upregulation of IL17A, OPRM1, NFATC1, IL6, GATA3 and TGFB1)
78. REL {P} drives transcription or translation of CD83 RNA (TCR activation leads to the stimulation of NFKB mediated upregulation of VIM,CD83,IL15RA,FAS,IL1B,IL1A and MAP3K8)

Also drawn, without a connecting line: CD3D; TRA@; CD3G; CD3E; RELA {P}; MAPK3 {P}; FOS; IL17 (IL17A) RNA; IL9 RNA; VIM RNA; NFATC1 RNA; IL6 RNA; CCR5 RNA; IRF4 RNA; IL15RA RNA; FAS RNA; GATA3 RNA; TGFB1 RNA; IL1B RNA; IL1A RNA; MAP3K8 RNA

Members (91): MAP4K1, MAPK9, MAPK8, MAP2K2, LCP2, WAS, TRB@, CBLB, CREB1, NFKB1, REL, RELA, JUN, CHUK, IKBKB, NFKBIA, FYB1, LHB, CD247, FOS, PTK2B, PRKCD, CARD11, ITK, PRKCQ, CDC42, FYN, SHC1, MAPK14, SH2B3, GAB2, CD3E, PAK1, GRAP2, MAPK3, PTPN11, GRB2, CD3D, PLCG1, CD3G, NFATC2, PSTPIP1, NCK1, RAF1, SOS1, MAP2K1, MAPK1, MALT1, BCL10, VAV3, ITPR1, VAV1, PIK3R2, LAT, PIK3R1, CD4, CD8A, ZAP70, CD28, AKT1, PDPK1, CBL, SKAP1, ICOS, ATF2, MAP3K14, MAP3K8, HRAS, MAP3K7, IKBKG, NFATC1, TRAF6, CRK, CRKL, DBNL, VIM, IL17A, IL1B, FAS, CD83, OPRM1, IL15RA, TGFB1, IL1A, TNFRSF9, GATA3, IL6, CCR5, IRF4, IL9, RIPK2

Pathway name: TCR signaling pathway
Organism: Bos taurus. WikiPathways WP1011.
This pathway was inferred from Homo sapiens pathway WP69 with a 96.0% conversion rate.
Classified as: T cell receptor signaling pathway

The T-cell antigen receptor (TCR) complex is composed of a ligand-binding subunit, the α and β chains, and a signaling subunit, namely the CD3ε, γ and δ chains and the TCRζ chain. This complex participates in T-cell activation upon the presentation of the antigen peptide (derived from the foreign antigen) bound to the MHC (Class I and Class II) residing on antigen-presenting cells (APCs), including dendritic cells, macrophages and B cells. Co-stimulatory receptors, such as CD2, CD28, CD4, CD8, and integrin molecules, contribute to signal transduction by modulating the response threshold. All the above components along with accessory proteins essential for MHC are a part of the immunological synapse that initiates T-cell activation.

Protein tyrosine phosphorylation mediated by the Src family kinases Lck and Fyn, in turn regulated by CD45, is the initial event in TCR signaling. Lck is activated by the interaction of MHC and CD4 or CD8. It then induces the phosphorylation and activation of TCR-CD3 complex and eventually mediates Fyn activation. The activated Src kinases phosphorylate ITAMs (Immune receptor tyrosine-based activation motifs) present on CD3γ, δ, ε and ζ chain. The 70-kd ζ chain–associated protein kinase (ZAP70) is then recruited to the ITAMs followed by its phosphorylation and subsequent activation which results in further amplification of the response. These activated PTKs induce tyrosine phosphorylation of several polypeptides, including the transmembrane adaptor LAT (Linker Activator for T-Cells). Protein tyrosine phosphorylation subsequently leads to the activation of multiple pathways, including ERK (Extracellular Signal Regulated Kinase), JNK (c-Jun N-terminal Kinase), NF-κB (Nuclear factor of kappa light polypeptide gene enhancer in B-cells 1) and NFAT(Nuclear Factor of Activated T-Cells) pathways, which ultimately induce effector functions.

CD28 ligation by B7-1 or B7-2 helps in bringing the T-Cell and Antigen Presenting Cell membranes into close proximity. This event also provides a co-stimulatory signal leading to the production of IL-2 and T- cell activation. Besides CD28, many other transmembrane receptors also modulate specific elements of TCR signaling. CD28 and CD45 activate Lck which in turn induces the phosphorylation and activation of the TCR-CD3 complex and consequently, the tyrosine kinases Fyn and ZAP70. CD45 plays a role in antagonizing the effect of inhibitory proteins on T-cell activation. ZAP70 induces activation of LAT (Linker for Activation of T-Cells), an integral membrane adaptor protein which further binds to GADS (Growth Factor Receptor-Bound Protein-2-Related Adaptor Protein-2), SLP76 (SH2 Domain-Containing Leukocyte Protein-76), and ITK (IL-2 inducible T-cell kinase). This complex facilitates the activation of PLCG1 (Phospholipase-C-Gamma1) that is responsible for the production of the second messengers DAG (Diacylglycerol) and IP3 (Inositol Triphosphate). DAG activates proteins including PKCθ (Protein Kinase-C-Theta) and Ras, whereas IP3 leads to Ca2+ release from ER and also facilitates influx of extracellular calcium. Increased intracellular Ca2+ activates the phosphatase Calcineurin that dephosphorylates NFAT which then enters the nucleus and promotes transcription.

Activated LAT also binds multiple adaptor proteins including GRB2, GRAP (GRB2- Related Adaptor Protein) and GADS to facilitate activation of serine/threonine kinases such as Raf1, MEK (MAPK/ERK Kinase) and dual-specificity kinases ERK1/2 that are involved in activation of MAPKs (Mitogen activated protein kinases) resulting in the induction of transcription factor Elk1.

ZAP70 also activates IKKs via the CARD11 (Caspase recruitment domain family, member 11) -BCL10 (B-Cell CLL/lymphoma-10)-MALT1 (Mucosa Associated Lymphoid Tissue Lymphoma Translocation Gene-1) complex and MAP3K (activated by PKCθ) which in turn relieve NF-κB of IκB (NF-kappa-B inhibitor beta) and allow its nuclear translocation and transcriptional activation. ZAP70 also activates p38 via Vav, Rac and MKK3/6 (Mitogen-Activated Protein Kinase Kinase-3 / Mitogen-Activated Protein Kinase Kinase-6). p38 then activates the transcription factor ATF2 (Activating Transcription Factor-2).  Activated Rac also activates JNK via MEKK1 and MKK4/7 (MKK4 (Mitogen-Activated Protein Kinase Kinase-4/ Mitogen-Activated Protein Kinase Kinase-7) which eventually leads to activation of c-Jun mediated transcription.

SIT (SHP2-Interacting Transmembrane Adaptor Protein) and CTLA4 (Cytotoxic T-Lymphocyte Antigen-4) are transmembrane adaptor proteins that interact with the SHP2 (SH2-containing Protein tyrosine Phosphatase-2) and negatively regulate T-cell activation by inhibiting the phosphorylation of Fyn and CD28 respectively. CTLA4 has a greater affinity for its B7-1/B7-2ligands in comparison toCD28 and thus competes for them. During T-cell activation CTLA4 is endocytosed to quicken the response. ZAP70 facilitates translocation of CTLA4 to the membrane when the response needs to be controlled. PAG (Phosphoprotein Associated with Glycosphingolipid Microdomains), a transmembrane adaptor molecule is associated with CSK (c-Src Tyrosine Kinase), an inhibitor of Src-related protein tyrosine kinases. Overexpression of PAG inhibits TCR-mediated responses.  Dual specificity phosphatase 3 (DUSP3) or VHR is also induced by ZAP70 which consequently down regulates ERK activation and thus controls T-cell response.

Please access this pathway at NetSlim database.

Diagram labels: TCR Signaling Pathway; LEGEND; mRNA; Protein; Enzyme complex; Leads to through unknown mechanism; Negative regulation of gene expression; Auto catalysis; Acetylation; Methylation; Demethylation; Palmitoylation; Proteolytic cleavage; Induced catalysis; Induced activation; Small molecule; Molecule; Translocation; Plasma membrane; Cytoplasm; Extracellular; Endosome; Endoplasmic reticulum; Golgi apparatus; Mitochondrion; Nucleus